Regulon: LmrA regulon
Species: Bacillus subtilis 168
Database: DBTBS 4.1
Description: a putative repressor of the lmr operon (lmrA and lmrB)
Regulator gene: transcriptional repressor of lmrAB and yxaGH operons (flavonoid and antibiotic resistance)
Factor type: TetR
Consensus sequence: TAGACCRKTCWMTATAWT (forward or reverse strand)
Positions: relative to the transcription start

Repressed targets (2):
Operon lmrAB
  - lmrA, transcriptional repressor of lmrAB and yxaGH operons (flavonoid and antibiotic resistance): SigA promoter, site TTGAATCAAGATAATAGACCAGTCACTATATTTTTGATTGCA at -21:+21, Murata M, et al. (2003): DB NB, promoter mutations; Yoshida K, et al. (2004): GS DP FT AR, promoter mutations; yxaGH yxaG None Negative 4107265..4107334 None TCCTACAATTATATAGAACGGTCTAGACAAATGAATGATAATATATAGACTGGTCTAAATTGGAGGAAGC Yoshida K, et al. (2004): GS AR FT
  - lmrB, flavonoid efflux transporter; drug-export protein
